FANK1 (Homo sapiens): relations recorded in Comparative Toxicogenomics Database
Gene-to-gene relations here were derived automatically, often by joining two papers through a shared chemical. They need not mean that one gene acts on the other.

FANK1 has its expression controlled by NOG [PMID 27188386].
FANK1 is affected by Aflatoxin B2 alpha [PMID 30157460]; CGP 52608 [PMID 28238834]; N(alpha)-methyl-L-tryptophan [PMID 31054353]; O-methyleugenol [PMID 32234424]; S-(1,2-dichlorovinyl)-L-cysteine [PMID 35811015]; aflatoxin B1 [PMID 27153756, 30157460]; all-trans-retinoic acid [PMID 23724009]; butanal [PMID 26079696]; cisplatin [PMID 27392435]; dorsomorphin [PMID 27188386]; entinostat [PMID 26272509, 27188386]; methylmercury chloride [PMID 28001369]; p-chloromercuribenzoic acid [PMID 26272509, 27188386]; panobinostat [PMID 26272509, 27188386]; pentanal [PMID 26079696]; permethrin [PMID 37047231]; pinostrobin [PMID 37777166]; silicon dioxide [PMID 25895662]; sodium arsenite [PMID 34032870]; trichostatin A [PMID 24935251, 26272509, 27188386]; triclosan [PMID 30510588]; valproic acid [PMID 29154799].
FANK1 is in a complex with RORA.